Pathway: hydrogen sulfide biosynthesis
Organism: Bacillus velezensis (strain DSM 23117 / BGSC 10A6 / LMG 26770 / FZB42) (Bacillus amyloliquefaciens subsp. plantarum)

Class: Sulfur metabolism

Sub-pathway: sulfite from sulfate
Member: Adenosine 5'-phosphosulfate reductase, gene cysH (RBAM_015400), UniProt A7Z4H7, EC 1.8.4.10
  [thioredoxin]-disulfide + sulfite + AMP + 2 H(+) = adenosine 5'-phosphosulfate + [thioredoxin]-dithiol [RHEA:21976]
  Cofactors: [4Fe-4S] cluster
  Location: Cytoplasm
  Evidence for the pathway: by sequence model
Step 1 of 3: Sulfate adenylyltransferase, gene sat (RBAM_015420), UniProt A7Z4H9, EC 2.7.7.4
  sulfate + ATP + H(+) = adenosine 5'-phosphosulfate + diphosphate [RHEA:18133]
  Evidence for the pathway: by sequence model
Step 2 of 3: Adenylyl-sulfate kinase, gene cysC (RBAM_015430), UniProt A7Z4I0, EC 2.7.1.25
  adenosine 5'-phosphosulfate + ATP = 3'-phosphoadenylyl sulfate + ADP + H(+) [RHEA:24152]
  Evidence for the pathway: by sequence model

Sub-pathway: hydrogen sulfide from sulfite (NADPH route)
Step 1 of 1: Sulfite reductase [NADPH] hemoprotein beta-component, gene cysI (RBAM_030600), UniProt A7Z8R5, EC 1.8.1.2
  hydrogen sulfide + 3 NADP(+) + 3 H2O = sulfite + 3 NADPH + 4 H(+) [RHEA:13801]
  Cofactors: siroheme, [4Fe-4S] cluster
  Function: Component of the sulfite reductase complex that catalyzes the 6-electron reduction of sulfite to sulfide. This is one of several activities required for the biosynthesis of L-cysteine from sulfate.
  Evidence for the pathway: by sequence model
